MNXR187755: 20,21-diprenylterpendole J oxidase

Reaction: Lolitrem E (MNXM1100331) + 3 Flavin (MNXM729101) + 4 H2O (WATER) = 20,21-Diprenylterpendole J (MNXM1100346) + 3 Reduced flavin (MNXM728242) + 3 O2 (MNXM735438)
Not balanced or not checked.

The same reaction in each source database:
- ModelSEED rxn48001 (20,21-diprenylterpendole J oxidase): 3 O2 + 3 Reduced flavin + 20,21-diprenylterpendole J = 4 H2O + 3 H+ + 3 Flavin + lolitrem E
